A drug

Properties
  Formula: C16H25N2O5S. Na
  Exact mass: 380.1382
  Mol weight: 380.44

Efficacy
  Potentiator (antibacterial), Dehydropeptidase I inhibitor

Targets
  DPEP1

Name of this drug: Cilastatin sodium (JP19/USP)
KEGG drug D02194
Also called: CS

Classification
  Target-based classification of drugs > Peptidases and inhibitors > Metallo peptidases > Family M19 > DPEP1
  Drugs listed in the Japanese Pharmacopoeia > Chemicals

Comment
  Chemical structure group: DG01397
  Product (mixture): D00344<JP/US> D11621<JP/US>

Cross-references
  CAS: 81129-83-1
  PubChem: 7849254
  ChEBI: 59511
  LigandBox: D02194
  J-GLOBAL: J135.038B
